Regulation of fertilization enabled by ipo8 Drer
GO-CAM causal activity model. Organism: Danio rerio.

Activities:
1. activity of ipo8 [PMID 38052102]
   is causally upstream of or within regulation of fertilization [PMID 38052102]
Other statements:
- ipo8
- molecular_function
- regulation of fertilization

Gene products: ipo8